Regulon: yybP-ykoY regulon
Species: Clostridium butyricum 5521
Database: RegPrecise 3
Regulator family: RF00080
Regulog: yybP-ykoY - Clostridiaceae
Regulator type: RNA regulatory element
Size: 2 genes in 2 operons
Method: comparative genomics reconstruction; positions are relative to the first gene's start codon

Regulated operons:
Operon atcL
  Element: AAACATGTTCCTGGG... at -207 (score 46.4)
  atcL (CBY_2688): Calcium-transporting ATPase (EC 3.6.3.8)
Operon atcL
  Element: TGGATTTGTTAAAGG... at -203 (score 39)
  atcL (CBY_1177): Calcium-transporting ATPase (EC 3.6.3.8)
